Candidate Homo sapiens genes, from OCR of the figure and alias matching: MTOR, PTEN, MLST8, RICTOR, PDK1, RHEB, TSC2, TSC1, ULK1, AAMP, ATG13, AMBRA1, ATG14, ATG101, PI3
Candidate Mus musculus genes, from OCR of the figure and alias matching: Mtor, Pten, ras, Mlst8, Rictor, Pdk1, Rheb, Tsc2, Tsc1, Ulk1, Mp, Aamp, Atg13, Ambra1, Atg14, Atg101

Caption: The major signaling pathways involved in the regulation of autophagy. (1) PI3K/AKT pathway: under stresses, the activated PI3KC1 makes PI-4,5-P2 into PIP3 and then activates AKT with the help of PDK1. The activated AKT, directly and indirectly, activates mTORC1 (composed of mTOR, mLST8, and Raptor) to inhibit ULK1 complex and autophagy. Specifically, the indirect pathway includes the TSC1/TSC2 complex and Rheb-GTP. (2) MAPK pathway: the major regulators include the JNK pathway and the ERK pathway. (A) JNK can separate the conjunction of Beclin-1 and BCL-2 by phosphorylating BCL-2 at Thr69, Ser70, and Ser87, and then Beclin-1 participates in the assembly of PIK3C3 complex to induce autophagy. (B) ERK has dual roles in autophagy. The successively activated Ras-Raf-MEK-ERK1/2 can directly induce autophagy. Besides, the activated ERK1/2 can block the TSC1/TSC2 complex and regulate its downstream to inhibit autophagy. (3) AMPK pathway: Under some conditions with the increasing AMP/ATP ratio, the activated AMPK promotes the formation of the TSC1/TSC2 complex to inactivate mTORC1 and regulates its downstream regulators. AMPK can also phosphorylate ULK1 at Ser317, Ser777, S467, S555, S574, and S637 to stimulate autophagy.
Paper: The Role of Autophagy in Gastric Cancer Chemoresistance: Friend or Foe?. Jing-Li Xu, et al. Front Cell Dev Biol. 2020;8:621428. PMC7744622, F3
Pathway figure: Major signaling pathways involved in the regulation of autophagy
